Reaction: H(+) (MNXM1) + N-formylmaleamate (MNXM2024) = O2 (MNXM735438) + 2,5-dihydroxypyridine (MNXM888)
Mass and charge balanced.
Compounds:
- H(+) (MNXM1; mnx:PROTON), H, charge 1, SMILES [H+]
- N-formylmaleamate (MNXM2024; chebi:59911), C5H4NO4, charge -1, SMILES O=CNC(=O)/C=C\C(=O)[O-]
- O2 (MNXM735438; chebi:15379), O2, charge 0, SMILES O=O
- 2,5-dihydroxypyridine (MNXM888; chebi:16364), C5H5NO2, charge 0, SMILES OC1=CC=C(O)N=C1

The same reaction in each source database:
- BiGG: H+ + N-Formyl maleamic acid = O2 O2 + 2,5-Dihydroxypyridine
- KEGG: 2,5-Dihydroxypyridine + Oxygen <=> N-Formylmaleamic acid
- MetaCyc: 2,5-dihydroxypyridine + dioxygen => H+ + N-formylmaleamate
- Rhea: 2,5-dihydroxypyridine + O2 = N-formylmaleamate + H(+)
- SABIO-RK: O2 + 2,5-Dihydroxypyridine = H+ + N-Formylmaleamate
- ModelSEED: O2 + 2,5-Dihydroxypyridine = H+ + N-Formyl maleamic acid

Names: 2 5 dihydroxypyridine dioxygenase; 2,5-dihydroxypyridine:oxygen 5,6-oxidoreductase; 2,5-dihydroxypyridine 5,6-dioxygenase; 2,5-dihydroxypyridine dioxygenase.; 2,5-dihydroxypyridine oxygenase; NicX; R09125; pyridine-2,5-diol dioxygenase
EC numbers: 1.13.11.9 (2,5-dihydroxypyridine 5,6-dioxygenase)
Source identifiers: BiGG PYRDOX, KEGG R09125, MetaCyc 1.13.11.9-RXN, Rhea 27522, SABIO-RK 15162, ModelSEED rxn12749
MetaNetX MNXR103381
